EC 4.4.1.10: cysteine lyase (BRENDA)
Reaction: L-cysteine + sulfite = L-cysteate + hydrogen sulfide
Class: Lyases > Carbon-sulfur lyases > Carbon-sulfur lyases (only sub-subclass identified to date)
Synonyms: lyase, cysteine (sulfite)
BRENDA pathways: cysteine metabolism
KEGG pathways: Cysteine and methionine metabolism; Taurine and hypotaurine metabolism
MetaCyc pathways: taurine biosynthesis III

Braunstein, A.E.; Goryachenkova, E.V. The beta-replacement-specific pyridoxal-P-dependent lyases (1984), Adv. Enzymol. Relat. Areas Mol. Biol., 56, 1-89.
Organisms: Gallus gallus
Reaction and mechanism: L-cysteine + sulfite = L-cysteate + hydrogen sulfide (beta-replacement reaction)
Natural substrates and products: L-Cys + sulfite -> ? (production of L-cysteate, the precursor of the fetal metabolite taurine)
Substrates and products: L-Cys + 2-mercaptoethanol -> S-(2-hydroxyethyl)cysteine + ?; L-Cys + 3-mercaptopropionate -> ? (weak); L-Cys + dithiothreitol -> ?; L-Cys + sulfite -> L-cysteate + H2S; L-Cys + thioglycolate -> ? (weak)
Cofactors: pyridoxal 5'-phosphate (dependent)
Inhibitors (-): L-Ser
Source tissue: embryo (yolk-sac)
Subunits: dimer
Molecular weight: 120000 Da
pH optimum: 8.7-8.8

Fischer, J.L.; Smith, J.; Chapeville, F.; Dubois, R. La localisation de la cysteine lyase et le plan d'organisation du developpement embryonnaire chez divers repronsentabts de vertebres (1982), Biol. Cell., 46, 291-300.
Organisms: bat, batrachian, Callopanchax sp., Caudata, Chamaeleo sp., Elasmobranchii, Epiplatys sp., Gallus gallus, Rivulus sp., Turtle
Source tissue: blastomere (of the ventral endoderm, tail-bud stage) [batrachian]; muscle [Elasmobranchii, Callopanchax sp., Rivulus sp., Epiplatys sp.]; vitelline membrane [Turtle, Chamaeleo sp., Caudata]

Braunstein, A.E.; Goryachenkova, E.V. The pyridoxal-phosphate-dependent enzymes exclusively catalyzing reactions of beta-replacement (1976), Biochimie, 58, 5-17.
Organisms: Gallus gallus
Substrates and products: L-Cys + 2-mercaptoethanol -> S-(2-hydroxyethyl)cysteine + ?; L-Cys + ethanethiol -> ?; L-Cys + methanethiol -> ?; L-Cys + sulfite -> L-cysteate + H2S
Inhibitors (-): no inhibition by: 20 mM L-Cys, 20 mM penicillamine, 20 mM cysteamine, 20 mM cycloserine
KM: 7.7 mM for 2-mercaptoethanol; 8.3 mM for L-Cys
Source tissue: embryo (yolk-sac)

Tolosa, E.A.; Chepurnova, N.K.; Khomutov, R.M.; Severin, E.S. Reactions catalysed by cysteine lyase from the yolk sac of chicken embryo (1969), Biochim. Biophys. Acta, 171, 369-371.
Organisms: Gallus gallus
Substrates and products: L-Cys + 2-mercaptoethanol -> S-(2-hydroxyethyl)cysteine + ?; L-Cys + 3-mercaptopropionate -> ?; L-Cys + cysteamine -> S-(2-amino-2-carboxyethyl)cysteine + ?; L-Cys + dithiothreitol -> ?; L-Cys + L-Cys -> lanthionine; L-Cys + sulfite -> L-cysteate + H2S; L-Cys + thioglycolate -> ?
Source tissue: embryo (yolk-sac)